indolo(3,2-b)andrographolide
Homo sapiens, Comparative Toxicogenomics Database, MeSH C000601852

Effects on cell and tissue processes:
- indolo(3,2-b)andrographolide analog affects mitotic S phase, in Colon, HCT116 Cells (PMID 25506809)
- indolo(3,2-b)andrographolide analog results in increased negative regulation of cell population proliferation, in Colon, HCT116 Cells (PMID 25506809)
- indolo(3,2-b)andrographolide analog results in increased positive regulation of apoptotic process, in Colon, HCT116 Cells (PMID 25506809)
- indolo(3,2-b)andrographolide analog affects regulation of cell cycle, in Colon, HCT116 Cells (PMID 25506809)
